The Human Blood Metabolome-Transcriptome Interface
The Human Blood Metabolome-Transcriptome Interface. Jörg Bartel, et al. PLoS Genet. 2015 Jun;11(6):e1005274. PMC4473262, F1

A: We analyzed fasting serum metabolomics and whole blood transcriptomics data from 712 samples of the KORA F4 cohort. After preprocessing and filtering, a cross-correlation matrix between 440 distinct metabolites and 16,780 unique, gene-mapped probes was calculated. The correlation matrix was transformed into a bipartite network by applying a statistical significance threshold. B: Scientific literature was screened for biological evidence for the strongest metabolite-mRNA associations. All correlating metabolite-mRNA pairs contained in the human metabolic model Recon2 were systematically evaluated with respect to their distance in the metabolic pathway network. C: Aggregated z-scores for each functional annotation were calculated. A pathway interaction network (PIN) was then constructed via cross-correlation of scores between pairs of functional annotations. D: For each metabolite contained in the BMTI, we investigated the promoter regions of associated transcripts for shared regulatory signatures. Similarly, shared regulatory signatures within and between metabolic pathways were examined. As a final step, we identified specific regulatory motifs in the BMTI. E: Both BMTI and the PIN were integrated with the results from an association analysis to the three intermediate physiological traits (HDL-C, LDL-C and TG).
